Pathway figure: Schematic description of the effects of atorvastatin on autophagy, and the relationship between autophagy, inflammation, and atherosclerosis progression
Paper: Atorvastatin Inhibits Inflammatory Response, Attenuates Lipid Deposition, and Improves the Stability of Vulnerable Atherosclerotic Plaques by Modulating Autophagy. Shi Peng, et al. Front Pharmacol. 2018;9:438. PMC5943597, F10
Text mining of the figure suggests these Mus musculus genes: Nlrp3, Mtor, oh

Caption: Schematic description of the effects of atorvastatin on autophagy, and the relationship between autophagy, inflammation, and atherosclerosis progression. During the early stage of atherosclerosis, macrophage autophagy is intact and exerts its normal effects. However, when exposed to excessive ox-LDL, autophagy flux is blocked through mechanisms that might involve cholesterol crystal overload or lysosomal leakage. Impaired autophagy results in lipid accumulation and activated inflammasomes, both of which in turn exacerbate atherosclerosis. Meanwhile, atorvastatin could upregulate autophagic activity through the mTOR pathway to inhibit NLRP3 inflammasome activation and alleviate lipid deposition, subsequently mitigate inflammation and stabilizing vulnerable atherosclerotic plaques.
